NCR1
Organism: Homo sapiens
Protein name: Natural cytotoxicity triggering receptor 1

Ligands in cell-cell communication lists:
CFP (Properdin): listed by ConnectomeDB2025, LIANA consensus, NicheNet v2, connectomeDB2020; secreted ligand; PMID 28480349
SIGLEC6 (Sialic acid-binding Ig-like lectin 6): listed by Cellinker (via LIANA), NicheNet v2
CD4 (T-cell surface glycoprotein CD4): listed by Cellinker (via LIANA)
SIGLEC7 (Sialic acid-binding Ig-like lectin 7): listed by NicheNet v2
SIGLEC8 (Sialic acid-binding Ig-like lectin 8): listed by NicheNet v2